EC 1.3.1.9: enoyl-[acyl-carrier-protein] reductase (NADH) (BRENDA) (part 4 of 14)
IC50 in Mycobacterium tuberculosis: 0.00013 mM for 2-(2,4-dichlorophenoxy)-5-(2-methylbutyl)phenol (pH and temperature not specified in the publication) [Owono Owono 2015]; 0.0008 mM for 2-(2,4-dichlorophenoxy)-5-methylphenol (pH and temperature not specified in the publication) [Owono Owono 2015]; 0.00087 mM for 2-(2,4-dichlorophenoxy)-5-[(3-methylphenyl)methyl]phenol (pH and temperature not specified in the publication) [Owono Owono 2015]; 0.0011 mM for 5-chloro-2-(2,4-dichlorophenoxy)phenol (pH and temperature not specified in the publication) [Owono Owono 2015]; 0.0013 mM for 2-(2,4-dichlorophenoxy)-5-[(2-methylphenyl)methyl]phenol (pH and temperature not specified in the publication) [Owono Owono 2015]; 0.01 mM for 3-chloro-4-[2-hydroxy-4-[(2-methylphenyl)methyl]phenoxy]benzonitrile (pH and temperature not specified in the publication) [Owono Owono 2015]; 0.01 mM for 2-(2,4-dichlorophenoxy)-5-[(4-fluorophenyl)methyl]phenol (pH and temperature not specified in the publication) [Owono Owono 2015]; 0.0098 mM for 3-(4-methoxyphenyl)-N-(6-phenylimidazo[2,1-b][1,3,4]thiadiazol-2-yl)propanamide (at pH 7.0 and 25°C) [Martinelli 2017]; 0.018 mM for 2-[(2-fluorophenyl)methyl]-N-[(1S)-1-(2-methyl-1,3-thiazol-4-yl)ethyl]-1,3-benzoxazole-5-carboxamide (at pH 7.0 and 25°C) [Martinelli 2017]; 0.019 mM for N-phenyl-N'-[5-(4-propoxyphenyl)-1,3,4-thiadiazol-2-yl]urea (at pH 7.0 and 25°C) [Martinelli 2017]; 0.02 mM for N'-[(Z)-[3-(4-methoxyphenyl)-1H-pyrazol-4-yl]methylidene]-2,8-dimethylquinoline-4-carbohydrazide (at pH 7.0 and 25°C) [Martinelli 2017]; 0.024 mM for N-(4-[5-[(2-methylphenoxy)methyl]-1,2,4-oxadiazol-3-yl]phenyl)thiophene-2-carboxamide (at pH 7.0 and 25°C) [Martinelli 2017]; 0.083 mM for 4-(7-chloroquinolin-4-yl)-2-[(diethylamino)methyl]phenol (at pH 7.0 and 25°C) [Martinelli 2017]; 0.087 mM for N'-[(Z)-[3-(4-methoxyphenyl)-1H-pyrazol-4-yl]methylidene]-2,8-dimethylquinoline-4-carbohydrazide (at pH 7.0 and 25°C) [Martinelli 2017]; 0.00009 mM for [4-(9H-fluoren-9-yl) piperazin-1-yl]-benzyl-methanone (23°C, pH not specified in the publication) [He 2007]; 0.0002 mM for [4-(9H-fluoren-9-yl)piperazin-1-yl](1H-indol-5-yl)methanone (23°C, pH not specified in the publication) [He 2007]; 0.0004 mM for (4-(9H-fluoren-9-yl) piperazin-1-yl)-(4-methylbenzyl)-methanone (23°C, pH not specified in the publication) [He 2007]; 0.00104 mM for (4-(bis(4-fluorophenyl)methyl)piperazin-1-yl)-(1H-indole-5-carbonyl)-methanone (23°C, pH not specified in the publication) [He 2007]; 0.00189 mM for (4-(bis(4-fluorophenyl)methyl)piperazin-1-yl)-(4-methylbenzyl)-methanone (23°C, pH not specified in the publication) [He 2007]
IC50 in Mycobacterium tuberculosis: 0.00204 mM for (4-(bis(4-fluorophenyl)methyl)piperazin-1-yl)-benzyl-methanone (23°C, pH not specified in the publication) [He 2007]; 0.00004 mM for 2-(2-chloro-4-fluorophenyl)-N-(4-((3,5-dimethyl-1H-pyrazol-1-yl)-methyl)phenyl)acetamide (pH 6.8, 25°C) [Guardia 2016]; 0.00005 mM for N-[(2-chloro-4-fluorophenyl)methyl]-4-[(6-methylpyridin-2-yl)methyl]benzamide (pH 6.8, 25°C) [Guardia 2016]; 0.00006 mM for N-[(2-chloro-4-fluorophenyl)methyl]-4-[(6-methylpyridin-2-yl)sulfanyl]benzamide (pH 6.8, 25°C) [Guardia 2016]; 0.00006 mM for N-(2-chloro-4-fluorobenzyl)-4-((4-methylthiazol-2-yl)methyl)-benzamide (pH 6.8, 25°C) [Guardia 2016]; 0.00008 mM for N-(2-chloro-5-(2-phenylacetamido)benzyl)-4-((3,5-dimethyl-1Hpyrazol-1-yl)methyl)benzamide (pH 6.8, 25°C) [Guardia 2016]; 0.00009 mM for N-((4-bromo-1-ethyl-1H-pyrazol-5-yl)methyl)-4-((3,5-dimethyl-1Hpyrazol-1-yl)methyl)benzamide (pH 6.8, 25°C) [Guardia 2016]; 0.00009 mM for N-(2-chloro-5-(3-phenylureido)benzyl)-4-((3,5-dimethyl-1H-pyrazol-1-yl)methyl)benzamide (pH 6.8, 25°C) [Guardia 2016]; 0.00009 mM for N-[(2-chloro-4-fluorophenyl)methyl]-4-[(2-methyl-1,3-thiazol-4-yl)methyl]benzamide (pH 6.8, 25°C) [Guardia 2016]; 0.00012 mM for N-[(4-fluorophenyl)methyl]-4-[[2-methyl-5-(2,2,2-trifluoroethyl)furan-3-yl]methyl]benzamide (pH 6.8, 25°C) [Guardia 2016]; 0.00025 mM for N-[(4-fluorophenyl)methyl]-4-[[2-methyl-5-(2,2,2-trifluoroethyl)furan-3-yl]methyl]benzamide (pH 6.8, 25°C) [Guardia 2016]; 0.00025 mM for N-[(2-chloro-4-fluorophenyl)methyl]-4-[(2-methyl-1,3-thiazol-4-yl)methyl]benzamide (pH 6.8, 25°C) [Guardia 2016]; 0.00032 mM for N-[(2-chloro-4-fluorophenyl)methyl]-4-[2-(3,5-dimethyl-1H-pyrazol-1-yl)ethyl]benzamide (pH 6.8, 25°C) [Guardia 2016]; 0.00035 mM for N-(2-chloro-5-aminobenzyl)-4-((3,5-dimethyl-1H-pyrazol-1-yl)methyl)benzamide (pH 6.8, 25°C) [Guardia 2016]; 0.0005 mM for N-(2-chloro-4-fluorobenzyl)-4-((3,5-dimethyl-1H-pyrazol-1-yl)methyl)benzamide (pH 6.8, 25°C) [Guardia 2016]; 0.0005 mM for N-[(2-chloro-4-fluorophenyl)methyl]-4-[(3-methyl-1H-pyrazol-1-yl)methyl]benzamide (pH 6.8, 25°C) [Guardia 2016]; 0.00054 mM for N-(2-bromobenzyl)-4-[(3,5-dimethyl-1H-pyrazol-1-yl)methyl]benzamide (pH 6.8, 25°C) [Guardia 2016]; 0.001 mM for N-(2-trifluorobenzyl)-4-((3,5-dimethyl-1H-pyrazol-1-yl)methyl)-benzamide (pH 6.8, 25°C) [Guardia 2016]; 0.00126 mM for N-(2-chlorobenzyl)-4-((3,5-dimethyl-1H-pyrazol-1-yl)methyl)benzamide (pH 6.8, 25°C) [Guardia 2016]; 0.0014 mM for N-[(2-chloro-4-fluorophenyl)methyl]-4-[(dimethyl-1,3-thiazol-2-yl)methyl]benzamide (pH 6.8, 25°C) [Guardia 2016]
IC50 in Mycobacterium tuberculosis: 0.00158 mM for N-(3-propan-2-yloxybenzyl)-4-((3,5-dimethyl-1H-pyrazol-1-yl)methyl)benzamide (pH 6.8, 25°C) [Guardia 2016]; 0.00158 mM for N-(3-bromobenzyl)-4-((3,5-dimethyl-1H-pyrazol-1-yl)methyl)benzamide (pH 6.8, 25°C) [Guardia 2016]; 0.00158 mM for N-(3-chlorobenzyl)-4-((3,5-dimethyl-1H-pyrazol-1-yl)methyl)benzamide (pH 6.8, 25°C) [Guardia 2016]; 0.00251 mM for N-(2-nitrobenzyl)-4-((3,5-dimethyl-1H-pyrazol-1-yl)methyl)benzamide (pH 6.8, 25°C) [Guardia 2016]; 0.00251 mM for N-(3-methanesulfonybenzyl)-4-((3,5-dimethyl-1H-pyrazol-1-yl)-methyl)benzamide (pH 6.8, 25°C) [Guardia 2016]; 0.0031 mM for N-(4-fluorobenzyl)-4-((3,5-dimethyl-1H-pyrazol-1-yl)methyl)benzamide (pH 6.8, 25°C) [Guardia 2016]; 0.00325 mM for N-[(2-chloro-4-fluorophenyl)methyl]-4-[(2-methyl-1,3-thiazol-4-yl)methyl]benzamide (pH 6.8, 25°C) [Guardia 2016]; 0.0034 mM for N-[(2-chloro-4-fluorophenyl)methyl]-4-[(6-methylpyridin-2-yl)-oxy]benzamide (pH 6.8, 25°C) [Guardia 2016]; 0.00593 mM for N-(benzyl)-4-((3,5-dimethyl-1H-pyrazol-1-yl)methyl)benzamide (pH 6.8, 25°C) [Guardia 2016]; 0.00312 mM for 2-(6-chloro-4-oxoquinazolin-3(4H)-yl)-N-(furan-2-ylmethyl)acetamide (pH 6.8, 25°C) [Pedgaonkar 2014]; 0.00312 mM for 2-(6-chloro-2-methyl-4-oxoquinazolin-3(4H)-yl)-N-phenylacetamide (pH 6.8, 25°C) [Pedgaonkar 2014]; 0.00452 mM for 2-(6-chloro-2-methyl-4-oxoquinazolin-3(4H)-yl)-N-(furan-2-ylmethyl)acetamide (pH 6.8, 25°C) [Pedgaonkar 2014]; 0.00456 mM for 2-(6-chloro-4-oxoquinazolin-3(4H)-yl)-N-(2-chloro-5-(trifluoromethyl)phenyl)acetamide (pH 6.8, 25°C) [Pedgaonkar 2014]; 0.00512 mM for N-(6-nitrobenzo[d]thiazol-2-yl)-2-(4-oxoquinazolin-3(4H)-yl)acetamide (pH 6.8, 25°C) [Pedgaonkar 2014]; 0.00601 mM for 2-(2-methyl-4-oxoquinazolin-3(4H)-yl)-N-(thiophen-2-ylmethyl)acetamide (pH 6.8, 25°C) [Pedgaonkar 2014]; 0.00616 mM for 2-(2-methyl-4-oxoquinazolin-3(4H)-yl)-N-(6-nitrobenzo[d]thiazol-2-yl)acetamide (pH 6.8, 25°C) [Pedgaonkar 2014]; 0.00676 mM for 2-(6-chloro-2-methyl-4-oxoquinazolin-3(4H)-yl)-N-(thiophen-2-ylmethyl)acetamide (pH 6.8, 25°C) [Pedgaonkar 2014]; 0.00686 mM for N-(furan-2-ylmethyl)-2-(2-methyl-4-oxoquinazolin-3(4H)-yl)acetamide (pH 6.8, 25°C) [Pedgaonkar 2014]; 0.00712 mM for 2-(6-chloro-4-oxoquinazolin-3(4H)-yl)-N-(thiophen-2-ylmethyl)acetamide (pH 6.8, 25°C) [Pedgaonkar 2014]; 0.00716 mM for 2-(6-chloro-2-methyl-4-oxoquinazolin-3(4H)-yl)-N-(2-chloro-5-(trifluoromethyl)phenyl)acetamide (pH 6.8, 25°C) [Pedgaonkar 2014]; 0.00778 mM for 2-(6-chloro-4-oxoquinazolin-3(4H)-yl)-N-phenylacetamide (pH 6.8, 25°C) [Pedgaonkar 2014]
IC50 in Mycobacterium tuberculosis: 0.00816 mM for N-(2-chloro-5-(trifluoromethyl)phenyl)-2-(4-oxoquinazolin-3(4H)-yl)acetamide (pH 6.8, 25°C) [Pedgaonkar 2014]; 0.00836 mM for N-(benzo[d]thiazol-2-yl)-2-(6-chloro-2-methyl-4-oxoquinazolin-3(4H)-yl)acetamide (pH 6.8, 25°C) [Pedgaonkar 2014]; 0.00892 mM for 2-(2-methyl-4-oxoquinazolin-3(4H)-yl)-N-phenylacetamide (pH 6.8, 25°C) [Pedgaonkar 2014]; 0.00906 mM for N-(2-chloro-5-(trifluoromethyl)phenyl)-2-(2-methyl-4-oxoquinazolin-3(4H)-yl)acetamide (pH 6.8, 25°C) [Pedgaonkar 2014]; 0.000183 mM for (4-(9H-fluoren-9-yl)piperazin-1-yl) (phenyl)methanone (pH 7.0, 25°C) [Rotta 2015]; 0.000222 mM for (4-(9H-fluoren-9-yl)piperazin-1-yl) (4-tolyl)methanone (pH 7.0, 25°C) [Rotta 2015]; 0.00024 mM for (4-(9H-fluoren-9-yl)piperazin-1-yl) (3-fluorophenyl)methanone (pH 7.0, 25°C) [Rotta 2015]; 0.00025 mM for (4-(9H-Fluoren-9-yl)piperazin-1-yl) (3-tolyl)methanone (pH 7.0, 25°C) [Rotta 2015]; 0.000361 mM for (4-(9H-fluoren-9-yl)piperazin-1-yl) (2-fluorophenyl)methanone (pH 7.0, 25°C) [Rotta 2015]; 0.000397 mM for (4-(9H-fluoren-9-yl)piperazin-1-yl) (4-fluorophenyl)methanone (pH 7.0, 25°C) [Rotta 2015]; 0.00157 mM for (4-(9H-fluoren-9-yl)piperazin-1-yl) (2,5-difluorophenyl)methanone (pH 7.0, 25°C) [Rotta 2015]; 0.00169 mM for (4-(9H-fluoren-9-yl)piperazin-1-yl) (4-chlorophenyl)methanone (pH 7.0, 25°C) [Rotta 2015]; 0.0029 mM for (4-(9H-fluoren-9-yl)piperazin-1-yl) (4-methoxyphenyl)methanone (pH 7.0, 25°C) [Rotta 2015]; 0.0000053 mM for 2-(o-tolyloxy)-5-hexylphenol (pH 6.8, 23°C, at 10 nM enzyme concentration) [Luckner 2010b]; 0.0000503 mM for 2-(o-tolyloxy)-5-hexylphenol (pH 6.8, 23°C, at 100 nM enzyme concentration) [Luckner 2010b]; 0.00003 mM for 2-(ethanesulfonyl)-7-[2-[(Z)-(hydroxyimino)methyl]-4-(trifluoromethyl)phenoxy]-2,3,1-benzodiazaborinin-1(2H)-ol (pH 6.8, 23°C) [Xia 2018]; 0.0004 mM for 7-[2-[(Z)-(hydroxyimino)methyl]-4-(trifluoromethyl)phenoxy]-2-(methanesulfonyl)-2,3,1-benzodiazaborinin-1(2H)-ol (pH 6.8, 23°C) [Xia 2018]; 0.0023 mM for 2-(ethanesulfonyl)-6-[2-[(E)-(hydroxyimino)methyl]-4-(trifluoromethyl)phenoxy]-2,3,1-benzodiazaborinin-1(2H)-ol (pH 6.8, 23°C) [Xia 2018]; 0.012 mM for 5-[2-[(E)-(hydroxyimino)methyl]phenoxy]-2,1-benzoxaborol-1(3H)-ol (pH 6.8, 23°C) [Xia 2018]; 0.044 mM for 6-[4-(trifluoromethyl)phenoxy]-2,1-benzoxaborol-1(3H)-ol (pH 6.8, 23°C) [Xia 2018]; 0.079 mM for 4-[[1-hydroxy-2-(methanesulfonyl)-1,2-dihydro-2,3,1-benzodiazaborinin-7-yl]oxy]benzonitrile (pH 6.8, 23°C) [Xia 2018]; 0.001 mM for 2-(4-chlorophenoxy)-5-(1H-1,2,3-triazol-1-yl)phenol (pH and temperature not specified in the publication) [Prasad 2021]
IC50 in Mycobacterium tuberculosis: 0.001 mM for 2-(4-chlorophenoxy)-5-[4-(1H-1,2,3-triazol-1-yl)butyl]phenol (pH and temperature not specified in the publication) [Prasad 2021]; 0.00312 mM for 2-(6-chloro-2-methyl-4-oxoquinazolin-3(4H)-yl)-N-phenylacetamide (pH and temperature not specified in the publication) [Prasad 2021]; 0.004 mM for 2-(4-chlorophenoxy)-5-cyclohexylphenol (pH and temperature not specified in the publication) [Prasad 2021]; 0.004 mM for 2-(4-chlorophenoxy)-5-hexylphenol (pH and temperature not specified in the publication) [Prasad 2021]; 0.004 mM for 4-(4-chlorophenoxy)-3-hydroxybenzonitrile (pH and temperature not specified in the publication) [Prasad 2021]; 0.00452 mM for 2-(6-chloro-2-methyl-4-oxoquinazolin-3(4H)-yl)-N-[(furan-2-yl)methyl]acetamide (pH and temperature not specified in the publication) [Prasad 2021]; 0.00456 mM for 2-(6-chloro-4-oxoquinazolin-3(4H)-yl)-N-[2-chloro-5-(trifluoromethyl)phenyl]acetamide (pH and temperature not specified in the publication) [Prasad 2021]; 0.00512 mM for N-(6-nitro-1,3-benzothiazol-2-yl)-2-(4-oxoquinazolin-3(4H)-yl)acetamide (pH and temperature not specified in the publication) [Prasad 2021]; 0.00778 mM for 2-(6-chloro-4-oxoquinazolin-3(4H)-yl)-N-phenylacetamide (pH and temperature not specified in the publication) [Prasad 2021]; 0.008 mM for 4-(4-chlorophenoxy)[1,1'-biphenyl]-3-ol (pH and temperature not specified in the publication) [Prasad 2021]; 0.0125 mM for triclosan (IC50 below 0.0125 mM, pH and temperature not specified in the publication) [Prasad 2021]; 0.0792 mM for (2E)-3-[(4Z)-4-ethylidenecyclohexa-1,5-dien-1-yl]-1-[4-(1H-pyrrol-1-yl)phenyl]prop-2-en-1-one (pH and temperature not specified in the publication) [Prasad 2021]; 0.099 mM for (2E)-1-[4-(1H-pyrrol-1-yl)phenyl]-3-[4-(trifluoromethyl)phenyl]prop-2-en-1-one (pH and temperature not specified in the publication) [Prasad 2021]; 0.198 mM for (2E)-3-(4-methylphenyl)-1-[4-(1H-pyrrol-1-yl)phenyl]prop-2-en-1-one (pH and temperature not specified in the publication) [Prasad 2021]; 0.198 mM for (2E)-3-(6-fluorocyclohexa-1,5-dien-1-yl)-1-[4-(1H-pyrrol-1-yl)phenyl]prop-2-en-1-one (pH and temperature not specified in the publication) [Prasad 2021]; 0.2475 mM for (2E)-3-(4-methoxyphenyl)-1-[4-(1H-pyrrol-1-yl)phenyl]prop-2-en-1-one (pH and temperature not specified in the publication) [Prasad 2021]; 0.0126 mM for 2-(4-(2,5-dimethyl-1H-pyrrol-1-yl)benzoyl)-5,6,7,8-tetrabromo-2,3-dihydrophthalazine-1,4-dione (at pH 6.8 and 25°C) [Joshi 2017]
IC50 in Mycobacterium tuberculosis: 0.0311 mM for 2-(4-(2,5-dimethyl-1H-pyrrol-1-yl)benzoyl)-5,6,7,8-tetrachloro-2,3-dihydrophthalazine-1,4-dione (at pH 6.8 and 25°C) [Joshi 2017]; 0.05 mM for 1-(2-(4-(1H-pyrrol-1-yl)phenoxy)acetyl)-4-methylenetetrahydropyridazine-3,6-dione (at pH 6.8 and 25°C) [Joshi 2017]; 0.0047 mM for 2,13-dioxapentacyclo[18.2.2.23,6.29,12.214,17]triaconta-1(22),3,5,9,11,14,16,20,23,25,27,29-dodecaene-4,15-diol (at pH 6.8 and 25°C) [Rodriguez 2020]; 0.05 mM for 3-(2-benzylidenehydrazinyl)-N-(2-(trifluoromethyl)phenyl)-1,2,4-thiadiazol-5-amine (at pH 6.8 and 25°C) [Dogan 2020a]; 0.05 mM for N-(4-methoxyphenyl)-3-(2-(4-methylbenzylidene)hydrazinyl)-1,2,4-thiadiazol-5-amine (at pH 6.8 and 25°C) [Dogan 2020a]; 0.0156 mM for 1-(2-bromobenzyl)-3-phenylthiourea (pH and temperature not specified in the publication) [Dogan 2020b]; 0.0177 mM for 1-(2-chlorobenzyl)-3-(4-nitrophenyl)thiourea (pH and temperature not specified in the publication) [Dogan 2020b]; 0.0052 mM for cis-cannabigerol (at pH 6.8 and 25°C) [Pinzi 2019]
KM in Mycobacterium tuberculosis: Km values in various mutants [Basso 1998]; Km values for NADH in various mutants [Basso 1998]; 0.056 mM for NADH (wild type enoyl-ACP reductase) [Schroeder 2005a]; 0.104 mM for NADH (I21V mutant enoyl-ACP reductase) [Schroeder 2005a]; 0.149 mM for NADH (I16T mutantwild type enoyl-ACP reductase) [Schroeder 2005a]; 0.002 mM for NADH (pH 6.8, 25°C, mutant enzyme Y158F) [Parikh 2000]; 0.036 mM for trans-2-dodecenoyl-CoA (pH 6.8, 25°C, mutant enzyme I47T) [Parikh 2000]; 0.046 mM for trans-2-dodecenoyl-CoA (pH 6.8, 25°C, wild-type enzyme) [Parikh 2000]; 0.066 mM for NADH (pH 6.8, 25°C, wild-type enzyme) [Parikh 2000]; 0.07 mM for trans-2-dodecenoyl-CoA (pH 6.8, 25°C, mutant enzyme I21V) [Parikh 2000]; 0.07 mM for trans-2-dodecenoyl-CoA (pH 6.8, 25°C, mutant enzyme Y158F) [Parikh 2000]; 0.104 mM for trans-2-dodecenoyl-CoA (pH 6.8, 25°C, mutant enzyme S94A) [Parikh 2000]; 0.12 mM for NADH (pH 6.8, 25°C, mutant enzyme I21V) [Parikh 2000]; 0.152 mM for NADH (pH 6.8, 25°C, mutant enzyme I47T) [Parikh 2000]; 0.25 mM for NADH (pH 6.8, 25°C, mutant enzyme S94A) [Parikh 2000]; 0.0196 mM for trans-2-dodecenoyl-CoA (pH 7.5, 25°C, mutant enzyme T266D) [Molle 2010]; 0.0203 mM for trans-2-dodecenoyl-CoA (pH 7.5, 25°C, mutant enzyme T266E) [Molle 2010]; 0.0409 mM for trans-2-dodecenoyl-CoA (pH 7.5, 25°C, wild-type enzyme) [Molle 2010]; 0.0523 mM for trans-2-dodecenoyl-CoA (pH 7.5, 25°C, mutant enzyme T266A) [Molle 2010]; 0.01 mM for NADH (mutant Y158F, pH 6.8, 30°C) [Voegeli 2018]; 0.056 mM for NADH (mutant Y158S, pH 6.8, 30°C) [Voegeli 2018]; 0.059 mM for NADH (mutant T196A, pH 6.8, 30°C) [Voegeli 2018]; 0.09 mM for NADH (wild-type, pH 6.8, 30°C) [Voegeli 2018]; 0.11 mM for NADH (mutant T196V, pH 6.8, 30°C) [Voegeli 2018]; 0.8 mM for octenoyl-CoA (wild-type, pH 6.8, 30°C) [Voegeli 2018]; 0.9 mM for octenoyl-CoA (mutant Y158S, pH 6.8, 30°C) [Voegeli 2018]; 2 mM for octenoyl-CoA (mutant Y158F, pH 6.8, 30°C) [Voegeli 2018]; 4.3 mM for octenoyl-CoA (mutant T196V, pH 6.8, 30°C) [Voegeli 2018]; 7.6 mM for octenoyl-CoA (mutant T196A, pH 6.8, 30°C) [Voegeli 2018]; 0.005 mM for NADH (mutant P193A, pH 7.5, 37°C) [Shaw 2017]; 0.026 mM for trans-2-dodecenoyl-CoA (mutant M155A, pH 7.5, 37°C) [Shaw 2017]; 0.053 mM for trans-2-dodecenoyl-CoA (mutant P193A, pH 7.5, 37°C) [Shaw 2017]; 0.065 mM for NADH (mutant M155A, pH 7.5, 37°C) [Shaw 2017]; 0.075 mM for trans-2-dodecenoyl-CoA (wild-type, pH 7.5, 37°C) [Shaw 2017]; 0.083 mM for NADH (mutant W222A, pH 7.5, 37°C) [Shaw 2017]
KM in Mycobacterium tuberculosis: 0.098 mM for NADH (wild-type, pH 7.5, 37°C) [Shaw 2017]; 0.106 mM for trans-2-dodecenoyl-CoA (mutant S94A, pH 7.5, 37°C) [Shaw 2017]; 0.145 mM for trans-2-dodecenoyl-CoA (mutant W222A, pH 7.5, 37°C) [Shaw 2017]; 0.211 mM for NADH (mutant S94A, pH 7.5, 37°C) [Shaw 2017]
kcat in Mycobacterium tuberculosis: Kcat values in various mutants [Basso 1998]; 0.35 s-1 for NADH (pH 6.8, 25°C, mutant enzyme Y158F) [Parikh 2000]; 0.35 s-1 for trans-2-dodecenoyl-CoA (pH 6.8, 25°C, mutant enzyme Y158F) [Parikh 2000]; 8.35 s-1 for NADH (pH 6.8, 25°C, wild-type enzyme) [Parikh 2000]; 8.35 s-1 for trans-2-dodecenoyl-CoA (pH 6.8, 25°C, wild-type enzyme) [Parikh 2000]; 12 s-1 for NADH (pH 6.8, 25°C, mutant enzyme I47T) [Parikh 2000]; 12 s-1 for trans-2-dodecenoyl-CoA (pH 6.8, 25°C, mutant enzyme I47T) [Parikh 2000]; 15.4 s-1 for NADH (pH 6.8, 25°C, mutant enzyme I21V) [Parikh 2000]; 15.4 s-1 for trans-2-dodecenoyl-CoA (pH 6.8, 25°C, mutant enzyme I21V) [Parikh 2000]; 16.55 s-1 for NADH (pH 6.8, 25°C, mutant enzyme S94A) [Parikh 2000]; 16.55 s-1 for trans-2-dodecenoyl-CoA (pH 6.8, 25°C, mutant enzyme S94A) [Parikh 2000]; 1.46 s-1 for trans-2-dodecenoyl-CoA (pH 7.5, 25°C, mutant enzyme T266D) [Molle 2010]; 2.49 s-1 for trans-2-dodecenoyl-CoA (pH 7.5, 25°C, mutant enzyme T266E) [Molle 2010]; 5.34 s-1 for trans-2-dodecenoyl-CoA (pH 7.5, 25°C, wild-type enzyme) [Molle 2010]; 7.12 s-1 for trans-2-dodecenoyl-CoA (pH 7.5, 25°C, mutant enzyme T266A) [Molle 2010]; 0.0051 s-1 for NADH (mutant T196V, pH 6.8, 30°C) [Voegeli 2018]; 0.0055 s-1 for octenoyl-CoA (mutant Y158S, pH 6.8, 30°C) [Voegeli 2018]; 0.0059 s-1 for NADH (mutant Y158S, pH 6.8, 30°C) [Voegeli 2018]; 0.0073 s-1 for octenoyl-CoA (mutant T196V, pH 6.8, 30°C) [Voegeli 2018]; 0.012 s-1 for NADH (mutant T196A, pH 6.8, 30°C) [Voegeli 2018]; 0.05 s-1 for octenoyl-CoA (mutant T196A, pH 6.8, 30°C) [Voegeli 2018]; 0.079 s-1 for NADH (mutant Y158F, pH 6.8, 30°C) [Voegeli 2018]; 0.088 s-1 for octenoyl-CoA (mutant Y158F, pH 6.8, 30°C) [Voegeli 2018]; 3.5 s-1 for NADH (wild-type, pH 6.8, 30°C) [Voegeli 2018]; 3.6 s-1 for octenoyl-CoA (wild-type, pH 6.8, 30°C) [Voegeli 2018]; 0.1 s-1 for NADH (mutant P193A, pH 7.5, 37°C) [Shaw 2017]; 3.8 s-1 for trans-2-dodecenoyl-CoA (mutant P193A, pH 7.5, 37°C) [Shaw 2017]; 7.4 s-1 for trans-2-dodecenoyl-CoA (mutant M155A, pH 7.5, 37°C) [Shaw 2017]; 10.3 s-1 for NADH (mutant W222A, pH 7.5, 37°C) [Shaw 2017]; 11.6 s-1 for trans-2-dodecenoyl-CoA (wild-type, pH 7.5, 37°C) [Shaw 2017]; 13.2 s-1 for trans-2-dodecenoyl-CoA (mutant S94A, pH 7.5, 37°C) [Shaw 2017]; 17 s-1 for NADH (wild-type, pH 7.5, 37°C) [Shaw 2017]; 17.6 s-1 for trans-2-dodecenoyl-CoA (mutant W222A, pH 7.5, 37°C) [Shaw 2017]; 17.9 s-1 for NADH (mutant M155A, pH 7.5, 37°C) [Shaw 2017]; 29.1 s-1 for NADH (mutant S94A, pH 7.5, 37°C) [Shaw 2017]
kcat/KM in Mycobacterium tuberculosis: 5 mM-1 s-1 for trans-2-dodecenoyl-CoA (pH 6.8, 25°C, mutant enzyme Y158F) [Parikh 2000]; 148.3 mM-1 s-1 for trans-2-dodecenoyl-CoA (pH 6.8, 25°C, mutant enzyme S94A) [Parikh 2000]; 181.52 mM-1 s-1 for trans-2-dodecenoyl-CoA (pH 6.8, 25°C, wild-type enzyme) [Parikh 2000]; 220 mM-1 s-1 for trans-2-dodecenoyl-CoA (pH 6.8, 25°C, mutant enzyme I21V) [Parikh 2000]; 333.3 mM-1 s-1 for trans-2-dodecenoyl-CoA (pH 6.8, 25°C, mutant enzyme I47T) [Parikh 2000]; 74.49 mM-1 s-1 for trans-2-dodecenoyl-CoA (pH 7.5, 25°C, mutant enzyme T266D) [Molle 2010]; 122.7 mM-1 s-1 for trans-2-dodecenoyl-CoA (pH 7.5, 25°C, mutant enzyme T266E) [Molle 2010]; 130.6 mM-1 s-1 for trans-2-dodecenoyl-CoA (pH 7.5, 25°C, wild-type enzyme) [Molle 2010]; 136.13 mM-1 s-1 for trans-2-dodecenoyl-CoA (pH 7.5, 25°C, mutant enzyme T266A) [Molle 2010]; 8.3 mM-1 s-1 for trans-2-dodecenoyl-CoA (mutant P193A, pH 7.5, 37°C) [Shaw 2017]; 20 mM-1 s-1 for NADH (mutant P193A, pH 7.5, 37°C) [Shaw 2017]; 122 mM-1 s-1 for trans-2-dodecenoyl-CoA (mutant W222A, pH 7.5, 37°C) [Shaw 2017]; 123 mM-1 s-1 for trans-2-dodecenoyl-CoA (mutant S94A, pH 7.5, 37°C) [Shaw 2017]; 125 mM-1 s-1 for NADH (mutant W222A, pH 7.5, 37°C) [Shaw 2017]; 142 mM-1 s-1 for NADH (mutant S94A, pH 7.5, 37°C) [Shaw 2017]; 155 mM-1 s-1 for trans-2-dodecenoyl-CoA (wild-type, pH 7.5, 37°C) [Shaw 2017]; 173 mM-1 s-1 for NADH (wild-type, pH 7.5, 37°C) [Shaw 2017]; 277 mM-1 s-1 for NADH (mutant M155A, pH 7.5, 37°C) [Shaw 2017]; 283 mM-1 s-1 for trans-2-dodecenoyl-CoA (mutant M155A, pH 7.5, 37°C) [Shaw 2017]
Function in Mycobacterium tuberculosis: metabolism (the enzyme is involved in the type II fatty acid biosynthesis pathway of Mycobacterium tuberculosis) [He 2007]; metabolism (the enzyme catalyzes the NADH-dependent reduction of long-chain trans-2-enoyl-ACP fatty acids, an intermediate in mycolic acid biosynthesis) [Schroeder 2005b]; metabolism (key enzyme in the biosynthesis of mycolic acids) [Subba Rao 2008b]; metabolism (the enzyme is involved on the biosynthetic pathway for mycolic acids) [Nguyen 2001]; metabolism (the enzyme is a member of the mycobacterial type II dissociated fatty acid biosynthesis system) [Rotta 2015]; metabolism (the enzyme is involved in the biosynthesis of mycolic acids) [Da Costa 2012]; metabolism (the enzyme is involved in mycolic acid biosynthesis. It is part of the dissociative type 2 fatty acid synthase (FASII) system) [Gurvitz 2010]; metabolism (the enzyme is an essential enzyme of the mycolic acid biosynthetic pathway) [Molle 2010]; metabolism (the NADH cofactor and the CoA thioester substrate form a covalent adduct during the InhA catalytic cycle. Residue Tyr158 is required for the stereospecificity of protonation and Thr196 is partially involved in hydride transfer and protonation) [Voegeli 2018]; metabolism (main enzyme for type II fatty acid synthesis) [Joshi 2019]; metabolism (the enzyme is involved in the synthesis of cell wallmycolic acid) [Unissa 2017]
Post-translational modification in Mycobacterium tuberculosis: phosphoprotein (InhA is phosphorylated in vitro by multiple Ser/Thr kinases on residue Thr266.. Activity of InhA is controlled via phosphorylation. Thr266 is the unique kinase phosphoacceptor, both in vitro and in vivo. The physiological relevance of Thr266 phosphorylation is demonstrated using inhA phosphoablative (T266A) or phosphomimetic (T266D/E) mutants. Enoyl reductase activity is severely impaired in the mimetic mutants in vitro, as a consequence of a reduced binding affinity to NADH. Introduction of inhA_T266D/E fails to complement growth and mycolic acid defects of an inhA-thermosensitive Mycobacterium smegmatis strain, in a similar manner to what is observed following isoniazid treatment. Phosphorylation of InhA may represent an unusual mechanism that allows Mycobacterium tuberculosis to regulate its mycolic acid content, thus offering a new approach to future anti-tuberculosis drug development) [Molle 2010]
Variants in Mycobacterium tuberculosis: I16T (reduced NADH affinity) [Basso 1998]; I21V (reduced NADH affinity) [Basso 1998]; I47T (reduced NADH affinity) [Basso 1998]; I95P (reduced NADH affinity, reduced Vmax) [Basso 1998]; K165A (mutant enzyme is unable to bind NADH) [Parikh 1999]; K165M (mutant enzyme is unable to bind NADH) [Parikh 1999]; K165Q (wild type activity) [Parikh 1999]; Y158A (decreased Kcat, unaffected Km for trans-2-dodecenoyl-CoA, lower Km for NADH) [Parikh 1999]; Y158F (decreased Kcat, unaffected Km for trans-2-dodecenoyl-CoA, lower Km for NADH) [Parikh 1999]; Y158S (wild type activity) [Parikh 1999]; I21V (isoniazid-resistant mutant) [Oliveira 2004, Da Costa 2012]; I16T (isoniazid resistant clinical mutant, in silico constructed) [Schroeder 2005a]; I21V (isoniazid resistant clinical mutant, in silico constructed) [Schroeder 2005a]; I21V (isoniazid resistance mutant of Mycobacterium tuberculosis enoyl-[acyl-carrier-protein] reductase) [Oliveira 2006a]; I21V (mutant, studied for understanding of the isoniazid drug resistance mechanism) [Oliveira 2006b]; I47T (mutant, studied for understanding of the isoniazid drug resistance mechanism) [Oliveira 2006b]; S94A (mutant, studied for understanding of the isoniazid drug resistance mechanism) [Oliveira 2006b]; I21V (isoniazid-resistant mutant, loss of van der Waals interaction between NADH and the CD1 atom present in the valine residue leads to decrease of stability in binding of NADH in the active site of the protein) [Dias 2007]; S94A (isoniazid-resistant mutant, alteration in the binding network involving a conserved water molecule and O9 atom of molecule of NADH leads to increase of the flexibility of the conserved water molecule and decrease of the affinity of NADH by protein) [Dias 2007]; I21V (mutant resistant to isoniazid) [da Costa 2012]; I21V (InhA mutation that occur in isoniazid-resistant clinical isolates of Mycobacterium tuberculosis, show unimpaired inhibition by triclosan, with uncompetitive inhibition constant) [Parikh 2000]; I47T (InhA mutation that occur in isoniazid-resistant clinical isolates of Mycobacterium tuberculosis, show unimpaired inhibition by triclosan, with uncompetitive inhibition constant) [Parikh 2000]; Y158F (mutation reduces the affinity of triclosan for the enzyme and results in noncompetitive inhibition) [Parikh 2000]; I16T (mutation in the glycine-rich loop. Although very flexible, in the wild-type enzyme/NADH complex, the NADH molecule keeps its extended conformation firmly bound to the binding site of the enzyme. In the mutant complex, the NADH pyrophosphate moiety undergoes considerable conformational changes, reducing its interactions with its binding site and probably indicating the initial phase of ligand expulsion from the cavity) [Schroeder 2005b]

References:
[Basso 1998] Basso, L.A.; Zheng, R.; Musser, J.M.; Jacobs, W.R., Jr.; Blanchard, J.S. Mechanisms of isoniazid resistance in Mycobacterium tuberculosis: enzymic characterization of enoyl reductase mutants identified in isoniazid-resistant clinical isolates (1998), J. Infect. Dis., 178, 769-775.
[Parikh 1999] Parikh, S.; Moynihan, D.P.; Xiao, G.; Tonge, P.J. Roles of tyrosine 158 and lysine 165 in the catalytic mechanism of InhA, the enoyl-ACP reductase from Mycobacterium tuberculosis (1999), Biochemistry, 38, 13623-13634.
[Oliveira 2004] Oliveira, J.S.; Sousa, E.H.; Basso, L.A.; Palaci, M.; Dietze, R.; Santos, D.S.; Moreira, I.S. An inorganic iron complex that inhibits wild-type and an isoniazid-resistant mutant 2-trans-enoyl-ACP (CoA) reductase from Mycobacterium tuberculosis (2004), Chem. Commun. (Camb.), 2004, 312-313.
[Schroeder 2005a] Schroeder, E.K.; Basso, L.A.; Santos, D.S.; de Souza, O.N. Molecular dynamics simulation studies of the wild-type, I21V, and I16T mutants of isoniazid-resistant Mycobacterium tuberculosis enoyl reductase (InhA) in complex with NADH: toward the understanding of NADH-InhA different affinities (2005), Biophys. J., 89, 876-884.
[Oliveira 2006a] Oliveira, J.S.; de Sousa, E.H.; de Souza, O.N.; Moreira, I.S.; Santos, D.S.; Basso, L.A. Slow-onset inhibition of 2-trans-enoyl-ACP (CoA) reductase from Mycobacterium tuberculosis by an inorganic complex (2006), Curr. Pharm. Des., 12, 2409-2424.
[Oliveira 2006b] Oliveira, J.S.; Pereira, J.H.; Canduri, F.; Rodrigues, N.C.; de Souza, O.N.; de Azevedo, W.F.; Basso, L.A.; Santos, D.S. Crystallographic and pre-steady-state kinetics studies on binding of NADH to wild-type and isoniazid-resistant enoyl-ACP(CoA) reductase enzymes from Mycobacterium tuberculosis (2006), J. Mol. Biol., 359, 646-666.
[Dias 2007] Dias, M.V.; Vasconcelos, I.B.; Prado, A.M.; Fadel, V.; Basso, L.A.; de Azevedo, W.F.; Santos, D.S. Crystallographic studies on the binding of isonicotinyl-NAD adduct to wild-type and isoniazid resistant 2-trans-enoyl-ACP (CoA) reductase from Mycobacterium tuberculosis (2007), J. Struct. Biol., 159, 369-380.
[da Costa 2012] da Costa, A.L.; Pauli, I.; Dorn, M.; Schroeder, E.K.; Zhan, C.G.; de Souza, O.N. Conformational changes in 2-trans-enoyl-ACP (CoA) reductase (InhA) from M. tuberculosis induced by an inorganic complex: a molecular dynamics simulation study (2012), J. Mol. Model., 18, 1779-1790.
[Owono Owono 2015] Owono Owono, L.C.; Ntie-Kang, F.; Keita, M.; Megnassan, E.; Frecer, V.; Miertus, S. Virtually designed triclosan-based inhibitors of enoyl-acyl carrier protein reductase of Mycobacterium tuberculosis and of Plasmodium falciparum (2015), Mol. Inform., 34, 292-307.
[Martinelli 2017] Martinelli, L.K.B.; Rotta, M.; Villela, A.D.; Rodrigues-Junior, V.S.; Abbadi, B.L.; Trindade, R.V.; Petersen, G.O.; Danesi, G.M.; Nery, L.R.; Pauli, I.; Campos, M.M.; Bonan, C.D.; de Souza, O.N.; Basso, L.A.; Santos, D.S. Functional, thermodynamics, structural and biological studies of in silico-identified inhibitors of Mycobacterium tuberculosis enoyl-ACP(CoA) reductase enzyme (2017), Sci. Rep., 7, 46696.
[Parikh 2000] Parikh, S.; Xiao, G.; Tonge, P. Inhibition of InhA, the enoyl reductase from Mycobacterium tuberculosis, by triclosan and isoniazid (2000), Biochemistry, 39, 7645-7650 .
[He 2007] He, X.; Alian, A.; Ortiz de Montellano, P. Inhibition of the Mycobacterium tuberculosis enoyl acyl carrier protein reductase InhA by arylamides (2007), Bioorg. Med. Chem., 15, 6649-6658 .
[Schroeder 2005b] Schroeder, E.; Basso, L.; Santos, D.; De Souza, O. Molecular dynamics simulation studies of the wild-type, I21V, and I16T mutants of isoniazid-resistant Mycobacterium tuberculosis enoyl reductase (InhA) in complex with NADH Toward the understanding of NADH-InhA different affinities (2005), Biophys. J., 89, 876-884 .
[Subba Rao 2008b] Subba Rao, G.; Vijayakrishnan, R.; Kumar, M. Structure-based design of a novel class of potent inhibitors of InhA, the enoyl acyl carrier protein reductase from Mycobacterium tuberculosis A computer modelling approach (2008), Chem. Biol. Drug Des., 72, 444-449 .
[Nguyen 2001] Nguyen, M.; Quemard, A.; Marrakchi, H.; Bernadou, J.; Meunier, B. The nonenzymatic activation of isoniazid by MnIII-pyrophosphate in the presence of NADH produces the inhibition of the enoyl-ACP reductase InhA from Mycobacterium tuberculosis (2001), Chemistry, 4, 35-40 .
[Guardia 2016] Guardia, A.; Gulten, G.; Fernandez, R.; Gomez, J.; Wang, F.; Convery, M.; Blanco, D.; Martinez, M.; Perez-Herran, E.; Alonso, M.; Ortega, F.; Rullas, J.; Calvo, D.; Mata, L.; Young, R.; Sacchettini, J.; Mendoza-Losana, A.; Remuinan, M. N-Benzyl-4-((heteroaryl)methyl)benzamides a new class of direct NADH-dependent 2-trans enoyl-acyl carrier protein reductase (InhA) inhibitors with antitubercular activity (2016), ChemMedChem, 11, 687-701 .
[Pedgaonkar 2014] Pedgaonkar, G.; Sridevi, J.; Jeankumar, V.; Saxena, S.; Devi, P.; Renuka, J.; Yogeeswari, P.; Sriram, D. Development of 2-(4-oxoquinazolin-3(4H)-yl)acetamide derivatives as novel enoyl-acyl carrier protein reductase (InhA) inhibitors for the treatment of tuberculosis (2014), Eur. J. Med. Chem., 86, 613-627 .
[Rotta 2015] Rotta, M.; Pissinate, K.; Villela, A.; Back, D.; Timmers, L.; Bachega, J.; De Souza, O.; Santos, D.; Basso, L.; Machado, P. Piperazine derivatives Synthesis, inhibition of the Mycobacterium tuberculosis enoyl-acyl carrier protein reductase and SAR studies (2015), Eur. J. Med. Chem., 90, 436-447 .
[Luckner 2010b] Luckner, S.; Liu, N.; Am Ende, C.; Tonge, P.; Kisker, C. A slow, tight binding inhibitor of InhA, the enoyl-acyl carrier protein reductase from Mycobacterium tuberculosis (2010), J. Biol. Chem., 285, 14330-14337 .
[Da Costa 2012] Da Costa, A.; Pauli, I.; Dorn, M.; Schroeder, E.; Zhan, C.; De Souza, O. Conformational changes in 2-trans-enoyl-ACP (CoA) reductase (InhA) from M. tuberculosis induced by an inorganic complex A molecular dynamics simulation study (2012), J. Mol. Model., 18, 1779-1790 .
[Gurvitz 2010] Gurvitz, A. Triclosan inhibition of mycobacterial InhA in Saccharomyces cerevisiae Yeast mitochondria as a novel platform for in vivo antimycolate assays (2010), Lett. Appl. Microbiol., 50, 399-405 .
[Xia 2018] Xia, Y.; Zhou, Y.; Carter, D.; McNeil, M.; Choi, W.; Halladay, J.; Berry, P.; Mao, W.; Hernandez, V.; O'Malley, T.; Korkegian, A.; Sunde, B.; Flint, L.; Woolhiser, L.; Scherman, M.; Gruppo, V.; Hastings, C.; Robertson, G.; Ioerger, T.; Sacchettini, J. Discovery of a cofactor-independent inhibitor of Mycobacterium tuberculosis InhA (2018), Life Sci. Alliance, 1, e201800025 .
[Molle 2010] Molle, V.; Gulten, G.; Vilcheze, C.; Veyron-Churlet, R.; Zanella-Cleon, I.; Sacchettini, J.; Jacobs Jr, W.; Kremer, L. Phosphorylation of InhA inhibits mycolic acid biosynthesis and growth of Mycobacterium tuberculosis (2010), Mol. Microbiol., 78, 1591-1605 .
[Voegeli 2018] Voegeli, B.; Rosenthal, R.G.; Stoffel, G.M.M.; Wagner, T.; Kiefer, P.; Cortina, N.S.; Shima, S.; Erb, T.J. InhA, the enoyl-thioester reductase from Mycobacterium tuberculosis forms a covalent adduct during catalysis (2018), J. Biol. Chem., 293, 17200-17207 .
[Shaw 2017] Shaw, D.J.; Robb, K.; Vetter, B.V.; Tong, M.; Molle, V.; Hunt, N.T.; Hoskisson, P.A. Disruption of key NADH-binding pocket residues of the Mycobacterium tuberculosis InhA affects DD-CoA binding ability (2017), Sci. Rep., 7, 4714 .
[Prasad 2021] Prasad, M.S.; Bhole, R.P.; Khedekar, P.B.; Chikhale, R.V. Mycobacterium enoyl acyl carrier protein reductase (InhA) A key target for antitubercular drug discovery (2021), Bioorg. Chem., 115, 105242 .
[Joshi 2017] Joshi, S.D.; More, U.A.; Dixit, S.R.; Balmi, S.V.; Kulkarni, B.G.; Ullagaddi, G.; Lherbet, C.; Aminabhavi, T.M. Chemical synthesis and in silico molecular modeling of novel pyrrolyl benzohydrazide derivatives Their biological evaluation against enoyl ACP reductase (InhA) and Mycobacterium tuberculosis (2017), Bioorg. Chem., 75, 181-200 .
[Rodriguez 2020] Rodriguez, F.; Saffon, N.; Sammartino, J.; Degiacomi, G.; Pasca, M.; Lherbet, C. First triclosan-based macrocyclic inhibitors of InhA enzyme (2020), Bioorg. Chem., 95, 103498 .
[Dogan 2020a] Dogan, H.; Dogan, S.D.; Guenduez, M.G.; Krishna, V.S.; Lherbet, C.; Sriram, D.; Sahin, O.; Saripinar, E. Discovery of hydrazone containing thiadiazoles as Mycobacterium tuberculosis growth and enoyl acyl carrier protein reductase (InhA) inhibitors (2020), Eur. J. Med. Chem., 188, 112035 .
[Dogan 2020b] Dogan, S.D.; Guenduez, M.G.; Dogan, H.; Krishna, V.S.; Lherbet, C.; Sriram, D. Design and synthesis of thiourea-based derivatives as Mycobacterium tuberculosis growth and enoyl acyl carrier protein reductase (InhA) inhibitors (2020), Eur. J. Med. Chem., 199, 112402 .
[Joshi 2019] Joshi, S.; Kumar, S.; Patil, S.; Vijayakumar, M.; Kulkarni, V.; Nadagouda, M.; Badiger, A.; Lherbet, C.; Aminabhavi, T. Chemical synthesis, molecular modeling and pharmacophore mapping of new pyrrole derivatives as inhibitors of InhA enzyme and Mycobacterium tuberculosis growth (2019), Med. Chem. Res., 28, 1838-1863 .
[Pinzi 2019] Pinzi, L.; Lherbet, C.; Baltas, M.; Pellati, F.; Rastelli, G. In silico repositioning of cannabigerol as a novel inhibitor of the enoyl acyl carrier protein (ACP) reductase (InhA) (2019), Molecules, 24, 2567 .
[Unissa 2017] Unissa, A.; Dusthackeer, V.; Kumar, M.; Nagarajan, P.; Sukumar, S.; Kumari, V.; Lakshmi, A.; Hanna, L. Variants of katG, inhA and nat genes are not associated with mutations in efflux pump genes (mmpL3 and mmpL7) in isoniazid-resistant clinical isolates of Mycobacterium tuberculosis from India (2017), Tuberculosis, 107, 144-148 .